Inhibition of IFNB1 translation initiation by EIF4E2 in response to viral infection. (Human/Sars-CoV-2)
GO-CAM causal activity model. Organism: Homo sapiens, Severe acute respiratory syndrome coronavirus 2.
I was logged as Patrick when I did this model, I don't know how I was logged as him.
Gene products: EIF4E2, GIGYF2, IFNB1, rep

Steps, upstream to downstream:
1. molecular adaptor activity, enabled by rep [direct assay: PMID 35878012]
   input: EIF4E2 [PMID 35878012]; GIGYF2 [PMID 35878012]
   part of: symbiont-mediated suppression of host translation initiation (part of symbiont-mediated suppression of host innate immune response) [PMID 35878012]
   directly positively regulates (+) step 2 (GIGYF2 molecular adaptor activity); step 3 (EIF4E2 RNA 7-methylguanosine cap binding) [direct assay: PMID 35878012]

2. molecular adaptor activity, enabled by GIGYF2 [direct assay: PMID 35878012]
   input: EIF4E2 [PMID 35878012]
   part of: negative regulation of translational initiation (part of negative regulation of type I interferon-mediated signaling pathway) [PMID 35878012]
   directly positively regulates (+) step 3 (EIF4E2 RNA 7-methylguanosine cap binding)

3. RNA 7-methylguanosine cap binding, enabled by EIF4E2 [direct assay: PMID 35878012]
   input: IFNB1 [PMID 35878012]
   part of: negative regulation of translational initiation (part of negative regulation of type I interferon-mediated signaling pathway) [PMID 35878012]
   indirectly negatively regulates (-) step 4 (IFNB1 cytokine activity) [direct assay: PMID 35878012]

4. cytokine activity, enabled by IFNB1 [direct assay: PMID 33581076]
   part of: type I interferon-mediated signaling pathway [PMID 33581076]